L-isoleucine biosynthesis in Burkholderia cenocepacia (strain HI2424)

Class: Amino-acid biosynthesis

Sub-pathway: L-isoleucine from 2-oxobutanoate
Step 2 of 4: Ketol-acid reductoisomerase (NADP(+)), gene ilvC (Bcen2424_2263), UniProt A0K937, EC 1.1.1.86
  (2R)-2,3-dihydroxy-3-methylbutanoate + NADP(+) = (2S)-2-acetolactate + NADPH + H(+) [RHEA:22068]
  (2R,3R)-2,3-dihydroxy-3-methylpentanoate + NADP(+) = (S)-2-ethyl-2-hydroxy-3-oxobutanoate + NADPH + H(+) [RHEA:13493]
  Cofactors: Mg(2+)
  Function: Involved in the biosynthesis of branched-chain amino acids (BCAA). Catalyzes an alkyl-migration followed by a ketol-acid reduction of (S)-2-acetolactate (S2AL) to yield (R)-2,3-dihydroxy-isovalerate. In the isomerase reaction, S2AL is rearranged via a Mg-dependent methyl migration to produce 3-hydroxy-3-methyl-2-ketobutyrate (HMKB). In the reductase reaction, this 2-ketoacid undergoes a metal-dependent reduction by NADPH to yield (R)-2,3-dihydroxy-isovalerate.
  Evidence for the pathway: by sequence model
